Organism: Homo sapiens

Receptors in cell-cell communication lists:
- PTGER1 (Prostaglandin E2 receptor EP1 subtype): listed by CellChatDB v2; Prostaglandin signalling; non-protein signaling; PMID 34949672, 21508345
- PTGER2 (Prostaglandin E2 receptor EP2 subtype): listed by CellChatDB v2; Prostaglandin signalling; non-protein signaling; PMID 34949672, 21508345
- PTGER3 (Prostaglandin E2 receptor EP3 subtype): listed by CellChatDB v2; Prostaglandin signalling; non-protein signaling; PMID 34949672, 21508345
- PTGER4 (Prostaglandin E2 receptor EP4 subtype): listed by CellChatDB v2; Prostaglandin signalling; non-protein signaling; PMID 34949672, 21508345

Ligand: PGE2 (made or released through PTGES3)